ATP4B: pathway-derived functional interactions
Reactome functional interaction network. Organism: Homo sapiens.

ATP4B is functionally linked, without direction, to [same complex] ATP12A, ATP4A.